Organism: Escherichia coli K-12 MG1655
Location: Cell inner membrane; Multi-pass membrane protein
General function: Involved in transporter activity
Specific function: Part of the ABC transporter complex fbpABC (TC 3.A.1.10.1) involved in Fe(3+) ions import. Probably responsible for the translocation of the substrate across the membrane

Metabolites:
Fe3+

Gene Ontology:
Component: cell part; membrane
Function: transporter activity
Process: establishment of localization; transport

References:
PMID 9278503, PMID 15919996, PMID 16738553

Protein: Putative ferric transport system permease protein fbpB (fbpB, b0263, UniProt P75681)